A drug

[Properties]
- Formula: C22H22ClN5O4S2
- Exact mass: 519.0802
- Mol weight: 520.03

[Efficacy]
- Sedative-hypnotic

[Interactions]
- Drug interaction

[Class]
- Neuropsychiatric agent
- DG01836  Non-benzodiazepine sedative-hypnotics

Name of this drug: Suproclone (USAN/INN)
KEGG drug D05975

[Classification]
- Drug groups > Neuropsychiatric agent > DG01836  Non-benzodiazepine sedative-hypnotics

[Cross-references]
- CAS: 77590-92-2
- PubChem: 47207633
- LigandBox: D05975
